Reaction: glutathione disulfide + (14S)-hydroxy-(4Z,7Z,10Z,12E,16Z,19Z)-docosahexaenoate + H2O = (14S)-hydroperoxy-(4Z,7Z,10Z,12E,16Z,19Z)-docosahexaenoate + 2 glutathione
Mass and charge balanced.

The same reaction in each source database:
- MetaCyc: (14S)-HpDHA + 2 glutathione + H+ => (14S)-HDoHE + H2O + glutathione disulfide

Names: phospholipid-hydroperoxide glutathione peroxidase
EC numbers: 1.11.1.12 (phospholipid-hydroperoxide glutathione peroxidase)
Source identifiers: MetaCyc RXN-23021
MetaNetX MNXR199715
